3-O-(beta-D-xylosyl)-L-seryl-[protein] (cpd42291) in ModelSEED biochemistry

Formed in:
- Dolichyl D-xylosyl phosphate + L-seryl-[protein] <=> H+ + Dolichyl phosphate + 3-O-(beta-D-xylosyl)-L-seryl-[protein] (rxn49203)
- UDP-xylose + L-seryl-[protein] <=> UDP + H+ + 3-O-(beta-D-xylosyl)-L-seryl-[protein] (rxn52909)
Consumed in:
- UDP-D-galactopyranose + 3-O-(beta-D-xylosyl)-L-seryl-[protein] <=> UDP + H+ + 3-O-(beta-D-galactosyl-(1->4)-beta-D-xylosyl)-L-seryl-[protein] (rxn48975)